Reaction: 1,2-Diacylglycerol-Ld-Pc-Pool + CDP-choline = CMP + phosphatidylcholine(1+)
Mass and charge balanced.
Compounds:
- 1,2-Diacylglycerol-Ld-Pc-Pool (MNXM1089006; biggM:HC02056), C5H6O5*2, charge 0, SMILES [*]C(=O)OCC(CO)OC([*])=O
- CDP-choline (MNXM1103046; chebi:58779), C14H25N4O11P2, charge -1, SMILES C[N+](C)(C)CCOP(=O)([O-])OP(=O)([O-])OC[C@H]1O[C@@H](N2C=CC(N)=NC2=O)[C@H](O)[C@@H]1O
- CMP (MNXM1103302; chebi:60377), C9H12N3O8P, charge -2, SMILES NC1=NC(=O)N([C@@H]2O[C@H](COP(=O)([O-])[O-])[C@@H](O)[C@H]2O)C=C1
- phosphatidylcholine(1+) (MNXM726687; chebi:49183), C10H19NO8P*2, charge 1, SMILES [*]C(=O)OCC(COP(=O)(O)OCC[N+](C)(C)C)OC([*])=O

The same reaction in each source database:
- BiGG: CMP C9H12N3O8P + H+ + Phosphatidylcholine (homo sapiens) = CDPcholine C14H25N4O11P2 + 1,2-Diacylglycerol-Ld-Pc-Pool

Names: Diacylglycerol Cholinephosphotransferase

Source identifiers: BiGG HMR_0625
MetaNetX MNXR158362
